A compound

## Properties
  Formula: C10H13N5O4
  Exact mass: 267.0968
  Mol weight: 267.24

## Reactions
  AMP + H2O <=> this compound + Orthophosphate (R00183, EC 3.1.3.5)
  ATP + this compound <=> ADP + AMP (R00185, EC 2.7.1.20, 2.7.1.74)
  S-Adenosyl-L-homocysteine + H2O <=> this compound + L-Homocysteine (R00192, EC 3.13.2.1)
  this compound + H2O <=> Adenine + D-Ribose (R01245, EC 3.2.2.1, 3.2.2.7)
  this compound + H2O <=> Inosine + Ammonia (R01560, EC 3.5.4.4)
  this compound + Orthophosphate <=> Adenine + alpha-D-Ribose 1-phosphate (R01561, EC 2.4.2.1)
  3'-AMP + H2O <=> this compound + Orthophosphate (R01562, EC 3.1.3.6)
  AMP + Thymidine <=> this compound + dTMP (R01571, EC 2.7.1.114)
  this compound + 2 Oxygen + H2O <=> 9-Riburonosyladenine + 2 Hydrogen peroxide (R05695, EC 1.1.3.39)
  this compound + Oxygen <=> 5'-Dehydroadenosine + Hydrogen peroxide (R05696, EC 1.1.3.39)
  (R)-S-Adenosyl-L-methionine + H2O <=> this compound + L-Methionine (R12098, EC 3.13.2.3)
  Tuberculosinyl diphosphate + this compound <=> 1-Tuberculosinyladenosine + Diphosphate (R12669, EC 2.5.1.153)

## Pathways
  Purine metabolism (map00230)
  One carbon pool by folate (map00670)
  Metabolic pathways (map01100)
  Nucleotide metabolism (map01232)
  ABC transporters (map02010)
  cGMP-PKG signaling pathway (map04022)
  cAMP signaling pathway (map04024)
  Sphingolipid signaling pathway (map04071)
  Neuroactive ligand-receptor interaction (map04080)
  Neuroactive ligand signaling (map04082)
  Vascular smooth muscle contraction (map04270)
  Regulation of lipolysis in adipocytes (map04923)
  Renin secretion (map04924)
  Parkinson disease (map05012)
  Morphine addiction (map05032)
  Alcoholism (map05034)

## Modules
  Adenine ribonucleotide degradation, AMP => Urate (M00958)

## Networks
  Methionine metabolism (nt06030)
  Neuroactive ligand signaling (nt06544)
  Lysosome (nt06551)

## Classification
  Compounds with biological roles > Nucleic acids > Nucleosides > Ribonucleosides
  Glycosides > N-glycosides

Name of this compound: Adenosine
KEGG compound C00212

## Comment
  Same as: D00045

## Cross-references
  CAS: 58-61-7
  PubChem: 3512
  ChEBI: 16335
  KNApSAcK: C00007444
  PDB-CCD: ADN[PDBj]
  J-GLOBAL: J4.501B
